vanillin
Oryctolagus cuniculus, Comparative Toxicogenomics Database, MeSH C100058

Interactions in context:
- UGT1A7 protein results in increased glucuronidation of vanillin (PMID 9264550)
